Reaction: divinyl chlorophyllide a + NADP(+) = H(+) + NADPH + 2,4-divinyl protochlorophyllide a
Mass and charge balanced.

The same reaction in each source database:
- KEGG: Divinyl chlorophyllide a + NADP+ <=> Divinylprotochlorophyllide + NADPH + H+

Names: chlorophyllide-a:NADP+ 7,8-oxidoreductase; protochlorophyllide reductase
EC numbers: 1.3.1.33 (protochlorophyllide reductase)
Source identifiers: KEGG R06286
MetaNetX MNXR151308
